Caption: Major pathways comprising the sensorimotor loop. (A) Schematic representation of the direct (left), indirect (centre) and hyperdirect (right) pathways. (B) Combined representation of these pathways. STR, striatum; MSNd, medial spiny neurons of the direct pathway; MSNi, medial spiny neurons of the indirect pathway; SNc, substantia nigra pars compacta; GPe, globus pallidus pars externa; GPi, globus pallidus pars interna; STN, subthalamic nucleus; VA/VL, ventroanterior and ventrolateral thalamic nuclei.
Paper: Neuro4PD: An Initial Neurorobotics Model of Parkinson's Disease. Jhielson M. Pimentel, et al. Front Neurorobot. 2021;15:640449. PMC8283825, F2
Pathway figure: Neuro4PD: An Initial Neurorobotics Model of Parkinson's Disease
